Organism: Homo sapiens
Source: HTRIdb
Content: experimentally verified transcription factor binding to human genes, grouped by technique and paper

Chromatin Immunoprecipitation, PMID 19340300 (1):
- CDKN2A (cyclin dependent kinase inhibitor 2A)

Electrophoretic Mobility Shift Assay, PMID 11013235 (1):
- NOS3 (nitric oxide synthase 3)

Electrophoretic Mobility Shift Assay, PMID 8957070 (1):
MMP3

Transcription factor: ERG (ETS transcription factor ERG)
